Organism: Homo sapiens

Subunits:
Heat shock protein HSP 90-alpha (HSP90AA1, UniProt P07900). Molecular chaperone that promotes the maturation, structural maintenance and proper regulation of specific target proteins involved for instance in cell cycle control and signal transduction. Undergoes a functional cycle that is linked to its ATPase activity which is essential for its chaperone activity. This cycle probably induces conformational changes in the client proteins, thereby causing their activation. Interacts dynamically with various co-chaperones that modulate its substrate recognition, ATPase cycle and chaperone function (PubMed:11274138, PubMed:15577939, PubMed:15937123, PubMed:27353360, PubMed:29127155). Engages with a range of client protein classes via its interaction with various co-chaperone proteins or complexes, that act as adapters, simultaneously able to interact with the specific client and the central chaperone itself (PubMed:29127155). Recruitment of ATP and co-chaperone followed by client protein forms a functional chaperone. After the completion of the chaperoning process, properly folded client protein and co-chaperone leave HSP90 in an ADP-bound partially open conformation and finally, ADP is released from HSP90 which acquires an open conformation for the next cycle (PubMed:27295069, PubMed:26991466). Apart from its chaperone activity, it also plays a role in the regulation of the transcription machinery. HSP90 and its co-chaperones modulate transcription at least at three different levels (PubMed:25973397). In the first place, they alter the steady-state levels of certain transcription factors in response to various physiological cues(PubMed:25973397). Second, they modulate the activity of certain epigenetic modifiers, such as histone deacetylases or DNA methyl transferases, and thereby respond to the change in the environment (PubMed:25973397). Third, they participate in the eviction of histones from the promoter region of certain genes and thereby turn on gene expression (PubMed:25973397). Binds bacterial lipopolysaccharide (LPS) and mediates LPS-induced inflammatory response, including TNF secretion by monocytes (PubMed:11276205). Antagonizes STUB1-mediated inhibition of TGF-beta signaling via inhibition of STUB1-mediated SMAD3 ubiquitination and degradation (PubMed:24613385).
Nitric oxide synthase, endothelial (NOS3, UniProt P29474), EC 1.14.13.39. Produces nitric oxide (NO) which is implicated in vascular smooth muscle relaxation through a cGMP-mediated signal transduction pathway. NO mediates vascular endothelial growth factor (VEGF)-induced angiogenesis in coronary vessels and promotes blood clotting through the activation of platelets. Isoform eNOS13C: Lacks eNOS activity, dominant-negative form that may down-regulate eNOS activity by forming heterodimers with isoform 1.

Enzyme or complex: eNOS-HSP90 complex, VEGF induced